# PRKD1
Type: protein
Organism: Homo sapiens
Identifier: Q15139
Protein name: Serine/threonine-protein kinase D1

Targets:
1. PRKD1 up-regulates ARFIP1 by phosphorylation at Ser132. PMID 23695357
2. PRKD1 up-regulates the activity of ATP7B by phosphorylation at Ser1121, Ser481, Ser478, Ser1453. PMID 21189263
3. PRKD1 up-regulates CACNA1C by phosphorylation at Ser1981. PMID 22100296
4. PRKD1 up-regulates CDH1 by phosphorylation. PMID 15695390
5. PRKD1 up-regulates CTNNB1 by phosphorylation at Thr112, Thr120. PMID 19141652
6. PRKD1 up-regulates the activity of FAM83G by phosphorylation at Ser356. PMID 32570757
7. PRKD1 stabilizes KAT7 by phosphorylation at Thr331, Thr97. PMID 33014433
8. PRKD1 up-regulates the activity of MFF by phosphorylation at Ser172, Ser155, Ser275. PMID 34010649
9. PRKD1 up-regulates the activity of NLRP3 by phosphorylation. PMID 28716882
10. PRKD1 up-regulates the activity of NOS1 by phosphorylation at Ser1417. PMID 24740233
11. PRKD1 up-regulates the activity of PAK4 by phosphorylation at Ser474. PMID 24840177
12. PRKD1 up-regulates PI4KB by phosphorylation at Ser294. PMID 16912074
13. PRKD1 up-regulates the activity of PIK3C3 by phosphorylation at Thr677. PMID 22095288
14. PRKD1 up-regulates the activity of PIK3R1 by phosphorylation at Ser154. PMID 23129748
15. PRKD1 up-regulates the activity of PKD2 by phosphorylation at Ser801. PMID 20881056
16. PRKD1 up-regulates the activity of PPP1R14A by phosphorylation at Thr38. PMID 32471307
17. PRKD1 up-regulates PRKD1 by phosphorylation at Ser910, Ser205. PMID 10473617, PMID 19029298, PMID 10867018
18. PRKD1 up-regulates the activity of PTPN7 by phosphorylation at Ser246. PMID 16479000
19. PRKD1 up-regulates PTRH2 by phosphorylation at Ser5, Ser87. PMID 18703509
20. PRKD1 up-regulates the activity of RABEP1 by phosphorylation at Ser407. PMID 22975325
21. PRKD1 up-regulates the activity of REM1 by phosphorylation at Ser18. PMID 22076634
22. PRKD1 up-regulates the activity of RTKN by phosphorylation at Ser448. PMID 22228765
23. PRKD1 up-regulates the activity of SSH1 by phosphorylation at Ser99. PMID 23841590
24. PRKD1 up-regulates the activity of STK17B by phosphorylation. PMID 21148796
25. PRKD1 up-regulates TLR5 by phosphorylation at Ser805. PMID 17442957
26. PRKD1 down-regulates BAD by phosphorylation at Ser99, Ser75, Ser118. PMID 20179209
27. PRKD1 down-regulates CERT1 by phosphorylation at Ser132. PMID 17591919
28. PRKD1 down-regulates the activity of CFL1 by phosphorylation at Ser3. PMID 19329994
29. PRKD1 down-regulates CTTN by phosphorylation at Ser298, Ser348. PMID 20363754, PMID 19038333
30. PRKD1 down-regulates the quantity of CXCR4 by phosphorylation at Ser324, Ser325. PMID 27127886
31. PRKD1 down-regulates DLC1 by phosphorylation at Ser1244. PMID 21087603
32. PRKD1 down-regulates the activity of DYNLL1 by phosphorylation. PMID 21087603
33. PRKD1 down-regulates the activity of HDAC5 by phosphorylation at Ser259. PMID 15367659
34. PRKD1 down-regulates HDAC5 by phosphorylation at Ser498. PMID 22865920
35. PRKD1 down-regulates HDAC7 by phosphorylation at Ser358, Ser486, Ser155. PMID 15623513, PMID 18617643, PMID 18509061
36. PRKD1 down-regulates the activity of KCNH2 by phosphorylation at Ser284. PMID 29949809
37. PRKD1 down-regulates OSBP by phosphorylation at Ser240. PMID 21285358
38. PRKD1 down-regulates PIP4K2A by phosphorylation at Thr376. PMID 16563698
39. PRKD1 down-regulates the activity of PLCG1 by phosphorylation at Ser1248. PMID 1370476
40. PRKD1 down-regulates RIN1 by phosphorylation at Ser351. PMID 11784866
41. PRKD1 down-regulates the activity of SNAI1 by phosphorylation at Ser11. PMID 20940406
42. PRKD1 destabilizes SPRY2 by phosphorylation at Ser112. PMID 37045830
43. PRKD1 down-regulates SSH1 by phosphorylation at Ser937, Ser978. PMID 21525957, PMID 19567672
44. PRKD1 down-regulates the activity of SSH1 by phosphorylation at Ser978. PMID 21832093
45. PRKD1 down-regulates the activity of TFAP2B by phosphorylation at Ser258, Ser277. PMID 31492751
46. PRKD1 acts, with unknown effect, on HDAC7 by phosphorylation at Ser181, Ser486, Ser155, Ser358. PMID 15738054
47. PRKD1 acts, with unknown effect, on KIDINS220 by phosphorylation at Ser918. PMID 10998417
48. PRKD1 acts, with unknown effect, on PRKD1 by phosphorylation at Ser738, Ser742. PMID 10867018
49. PRKD1 acts, with unknown effect, on RIN1 by phosphorylation at Ser292, Ser351. PMID 21209314, PMID 11784866